Triclosan
Poecilia reticulata, Comparative Toxicogenomics Database, MeSH D014260

Triclosan results in increased activity of protein:
- ESR1 (PMID 24689804)
